linalool
Uraba lugens, Comparative Toxicogenomics Database, MeSH C018584

Effects on cell and tissue processes:
- linalool results in increased detection of host, in Sensilla, Olfactory Receptor Neurons (PMID 25937382)
- linalool results in increased olfactory behavior, in Sensilla, Olfactory Receptor Neurons (PMID 25937382)
- [linalool results in increased sensory perception of chemical stimulus] which results in increased positive regulation of neuronal action potential, in Sensilla, Olfactory Receptor Neurons (PMID 25937382)
- linalool results in increased sensory perception of chemical stimulus, in Sensilla, Olfactory Receptor Neurons (PMID 25937382)
